Some cellular processes implicated in the pathogenesis of PAH
PMC2700428

Possible Homo sapiens genes, matched automatically to the figure's text: EGF, BMPR2, KDR
